chaetoglobosins biosynthetic gene cluster from Chaetomium globosum CBS 148.51 (MIBiG BGC0001182)

Organism: Chaetomium globosum CBS 148.51 (NCBI taxon 306901)
Biosynthetic class: NRPS, Type I; PKS, Iterative type I
Locus: NT_165976.1, positions 3830915-3864915. Evidence linking the locus to the compound: Knock-out studies; Heterologous expression
Annotation: completeness complete, quality questionable.

Compounds
chaetoglobosins: C34H40N2O5, 556.2937 Da; SMILES CC[C@H]1[C@H]2[C@@H](NC(=O)[C@@]23[C@@H](/C=C/C[C@@H](/C=C(\[C@H](C(=O)/C=C/C3=O)O)/C)C)[C@H]4[C@@]1(O4)C)[C@@H](C)C5=CNC6=CC=CC=C65

Genes, in cluster order
CHGG_01237 (XP_001220458.1; 536 aa, - strand): uncharacterized protein
CHGG_01238 (XP_001220459.1; 409 aa, + strand): uncharacterized protein
CHGG_01239 (XP_001220460.1; 4699 aa, - strand): uncharacterized protein. predicted role: biosynthetic; domain order PKS_KS(Iterative-KS) - PKS_AT - PKS_DH - cMT - PKS_KR - PKS_PP - Condensation_LCL - AMP-binding - PP-binding - TD
CHGG_01240 (XP_001220461.1; 377 aa, - strand): enoyl reducctase . role: scaffold biosynthesis (shown by knock-out); domain order PKS_ER
CHGG_01241 (XP_001220462.1; 423 aa, + strand): uncharacterized protein
CHGG_01242 (XP_001220463.1; 1090 aa, - strand): uncharacterized protein. predicted role: biosynthetic, additional; domains p450
CHGG_01243 (XP_001220464.1; 340 aa, - strand): cytochrome P450 oxidoreductase. role: tailoring (shown by knock-out; heterologous expression); domains p450

Assembly line
Module 1 on CHGG_01239 (NRPS type1): condensation - adenylation selecting tryptophan [Structure-based inference]

References: PMID 17636916, PMID 3611317